Hoxc10 (MGI:MGI:96192)
GO-CAM causal activity model. Organism: Mus musculus.

Annotated activities:
- Hoxc10 acts causally upstream of or within skeletal system development (results in development of L3 vertebra) [genetic interaction: PMID 12869760]
- Hoxc10 acts causally upstream of or within skeletal system development (results in development of L2 vertebra) [genetic interaction: PMID 12869760]
- Hoxc10 acts causally upstream of or within skeletal system development (results in development of S3 vertebra) [genetic interaction: PMID 12869760]
- Hoxc10 acts causally upstream of or within anterior/posterior pattern specification (occurs in lumbar vertebra) [genetic interaction: PMID 12869760]
- Hoxc10 acts causally upstream of or within neuromuscular process [genetic interaction: PMID 18065432]
- Hoxc10 acts causally upstream of or within proximal/distal pattern formation (occurs in forelimb) [genetic interaction: PMID 12869760]
- Hoxc10 acts causally upstream of or within proximal/distal pattern formation (occurs in hindlimb) [genetic interaction: PMID 12869760]
- Hoxc10 acts causally upstream of or within skeletal system development (results in development of S2 vertebra) [genetic interaction: PMID 12869760]
- Hoxc10 acts causally upstream of or within embryonic limb morphogenesis [genetic interaction: PMID 12869760]
- Hoxc10 acts causally upstream of or within anterior/posterior pattern specification (occurs in sacral vertebra) [genetic interaction: PMID 12869760]
- Hoxc10 acts causally upstream of or within skeletal system development (results in development of S4 vertebra) [genetic interaction: PMID 12869760]
- Hoxc10 acts causally upstream of or within skeletal system development (results in development of L4 vertebra) [genetic interaction: PMID 12869760]
- Hoxc10 acts causally upstream of or within skeletal system development (results in development of L6 vertebra) [genetic interaction: PMID 12869760]
- Hoxc10 acts causally upstream of or within skeletal system development (results in development of pelvic girdle skeleton) [genetic interaction: PMID 12869760]
- Hoxc10 acts causally upstream of or within spinal cord motor neuron cell fate specification (occurs in L1 vertebral cartilage condensation; results in specification of motor neuron) [genetic interaction: PMID 18065432]
- Hoxc10 acts causally upstream of or within skeletal system development (results in development of L5 vertebra) [genetic interaction: PMID 12869760]
- Hoxc10 acts causally upstream of or within skeletal system development (results in development of S1 vertebra) [genetic interaction: PMID 12869760]
- Hoxc10 acts causally upstream of or within spinal cord motor neuron cell fate specification (occurs in L2 vertebral cartilage condensation; results in specification of motor neuron) [genetic interaction: PMID 18065432]
- Hoxc10 acts causally upstream of or within anterior/posterior pattern specification (occurs in pelvic girdle skeleton) [genetic interaction: PMID 12869760]
- Hoxc10 acts causally upstream of or within skeletal system development (results in development of L1 vertebra) [genetic interaction: PMID 12869760]